Source: MetaCyc pathway diagram

Processes:
1. D-xylopyranose + NAD(P)+ => H+ + D-xylonolactone + NAD(P)H
   catalysed by: Gdh
2. H2O + D-xylonolactone => D-xylonate + H+
3. D-xylonate => 2-dehydro-3-deoxy-D-arabinonate + H2O
   catalysed by: YagF; YjhG (needs or is activated by Mn2+, Mg2+); D-xylonate dehydratase; Xad
4. 2-dehydro-3-deoxy-D-arabinonate <=> pyruvate + glycolaldehyde
   catalysed by: YjhH; 2-dehydro-3-deoxy-D-arabinonate aldolase [multifunctional]; YagE
5. A + glycolaldehyde => glycolate + H+ + A(H2)
   catalysed by: glycolaldehyde oxidoreductase (glycolaldehyde oxidoreductase large subunit, glycolaldehyde oxidoreductase medium subunit, glycolaldehyde oxidoreductase small subunit)
6. NAD+ + glycolate <=> H+ + glyoxylate + NADH
   catalysed by: GyaR; glyoxylate reductase 1; glycolate dehydrogenase
7. H2O + glyoxylate + acetyl-CoA => H+ + (S)-malate + coenzyme A
   catalysed by: malate synthase; GlcB (needs or is activated by Mg2+) (inhibited by oxalate, pyruvate, glycolate); MLS; malate/β-methylmalate synthase; AceB (needs or is activated by Mg2+) (inhibited by pyruvate, oxalate); YNL117W; GlcB [plasma membrane] (needs or is activated by Mn2+ [plasma membrane], Mg2+ [plasma membrane]) (inhibited by phosphoenolpyruvate [plasma membrane], (S)-malate [plasma membrane], oxalate [plasma membrane], 3-bromopyruvate [plasma membrane]); YIR031C; GlcB [plasma membrane]

This is the pathway D-xylose degradation IV

Identifier: PWY-7294
